Morphine (cpd01072) in ModelSEED biochemistry

formula C17H20NO3, charge 1, mass 285.0; SMILES C[NH+]1CC[C@]23c4c5ccc(O)c4O[C@H]2[C@@H](O)C=C[C@H]3[C@H]1C5; InChIKey BQJCRHHNABKAKU-KBQPJGBKSA-O

Synonyms: 17-methyl-7,8-didehydro-4,5alpha-epoxymorphinan-17-ium-3,6alpha-diol; morphine cation

KEGG C01516; MetaCyc MORPHINE; ChEBI 58097

Formed in:
- O2 + 2-Oxoglutarate + Codeine => CO2 + Succinate + Formaldehyde + Morphine (rxn16239, EC 1.14.11.32)
Consumed in:
- NAD + Morphine <=> NADH + H+ + Morphinone (rxn02565, EC 1.1.1.218)
- NADP + Morphine <=> NADPH + H+ + Morphinone (rxn02566, EC 1.1.1.218)
- Morphine <=> Codeine (rxn02626)
- UDPglucuronate + Morphine <=> UDP + H+ + Morphine-3-glucuronide (rxn11790, EC 2.4.1.17)
- UDPglucuronate + Morphine <=> UDP + H+ + Morphine-6-glucuronide (rxn11791, EC 2.4.1.17)
- Morphine => Normorphine (rxn11793)
- H2O + Formaldehyde + Morphine + Oxidized flavoprotein <=> O2 + Codeine + Reduced flavoprotein (rxn11992, EC 1.14.14.1)
- O2 + Morphine + Reduced flavoprotein <=> H2O + Formaldehyde + Normorphine + Oxidized flavoprotein (rxn12032, EC 1.14.14.1)
- Morphine + NAD-P-OR-NOP <=> H+ + Morphinone + NADH-P-OR-NOP (rxn20210, EC 1.1.1.218)